Ubiquinone biosynthesis in Shewanella baltica (strain OS223)

Class: Cofactor biosynthesis

Member: 4-hydroxybenzoate octaprenyltransferase, gene ubiA (Sbal223_3817), UniProt B8E613, EC 2.5.1.39
  all-trans-octaprenyl diphosphate + 4-hydroxybenzoate = 4-hydroxy-3-(all-trans-octaprenyl)benzoate + diphosphate [RHEA:27782]
  Cofactors: Mg(2+)
  Location: Cell inner membrane; Multi-pass membrane protein
  Evidence for the pathway: by sequence model
Member: 3-octaprenyl-4-hydroxybenzoate carboxy-lyase, gene ubiD (Sbal223_3803), UniProt B8E5Z9, EC 4.1.1.98
  a 4-hydroxy-3-(all-trans-polyprenyl)benzoate + H(+) = a 2-(all-trans-polyprenyl)phenol + CO2 [RHEA:41680]
  Cofactors: prenylated FMN, Mn(2+)
  Location: Cell membrane; Peripheral membrane protein
  Function: Catalyzes the decarboxylation of 3-octaprenyl-4-hydroxy benzoate to 2-octaprenylphenol, an intermediate step in ubiquinone biosynthesis.
  Evidence for the pathway: by sequence model
Member: Ubiquinone/menaquinone biosynthesis C-methyltransferase UbiE, gene ubiE (Sbal223_0445), UniProt B8E6B6, EC 2.1.1.163, 2.1.1.201
  a 2-demethylmenaquinol + S-adenosyl-L-methionine = a menaquinol + S-adenosyl-L-homocysteine + H(+) [RHEA:42640]
  a 2-methoxy-6-(all-trans-polyprenyl)benzene-1,4-diol + S-adenosyl-L-methionine = a 5-methoxy-2-methyl-3-(all-trans-polyprenyl)benzene-1,4-diol + S-adenosyl-L-homocysteine + H(+) [RHEA:28286]
  Evidence for the pathway: by sequence model
Member: Ubiquinone biosynthesis O-methyltransferase, gene ubiG (Sbal223_2057), UniProt B8EA88, EC 2.1.1.222, 2.1.1.64
  a 3-demethylubiquinol + S-adenosyl-L-methionine = a ubiquinol + S-adenosyl-L-homocysteine + H(+) [RHEA:44380]
  a 3-(all-trans-polyprenyl)benzene-1,2-diol + S-adenosyl-L-methionine = a 2-methoxy-6-(all-trans-polyprenyl)phenol + S-adenosyl-L-homocysteine + H(+) [RHEA:31411]
  Function: O-methyltransferase that catalyzes the 2 O-methylation steps in the ubiquinone biosynthetic pathway.
  Evidence for the pathway: by sequence model
Regulator: Probable protein kinase UbiB, gene ubiB (Sbal223_0443), UniProt B8E6B4, EC 2.7.-.-
  Location: Cell inner membrane; Multi-pass membrane protein
  Function: Is probably a protein kinase regulator of UbiI activity which is involved in aerobic coenzyme Q (ubiquinone) biosynthesis.
